# Mapracorat (USAN)
KEGG drug D10136

Properties:
- Formula: C25H26F4N2O2
- Exact mass: 462.1930
- Mol weight: 462.48

Efficacy:
- Anti-inflammatory, Glucocorticoid receptor agonist

Targets:
- NR3C1 (GR)

Pathways of the targets:
- Neuroactive ligand-receptor interaction (hsa04080)

Classification:
- Target-based classification of drugs > Nuclear receptors > Estrogen like receptors > 3-Ketosteroid receptor > NR3C1 (GR)

Comment:
- Treatment of dermatitis

Cross-references:
- CAS: 887375-26-0
- PubChem: 135626854
- LigandBox: D10136
